MNXR130529: gentamicin 3-N-acetyltransferase

Reaction: acetyl-CoA (MNXM1104266) + astromicin (MNXM42894) = N2'-Acetylfortimicin A (MNXM168618) + CoA (MNXM727276)
Not balanced or not checked.
EC numbers: 2.3.1.60 (gentamicin 3-N-acetyltransferase)

The same reaction in each source database:
- SABIO-RK 11473: Acetyl-CoA + Fortimicin A = Coenzyme A + N2'-Acetylfortimicin A
